Organism: Homo sapiens
Source: CORUM
Cell line: HEK293 cells
Purification: bioluminescence resonance energy transfer
Reference: PMID 26148973

Subunits (2):
- RXRG (retinoid X receptor gamma): Retinoic acid receptor RXR-gamma
- NR4A2 (nuclear receptor subfamily 4 group A member 2): Nuclear receptor subfamily 4 group A member 2

Complex: NR4A2-RXRG complex
Nurr1 (NR4A2) is member of the NR4A subgroup of nuclear receptors. NR4A members are immediate early response genes and can be induced by a diverse range of signals, including growth factors, cytokines, hormones, and neurotransmitters. 9-cis retinoic acid induces rapid CoA ligand recruitment to the NR4A2-RXRG complex.
Synonyms: NURR1-NR2B3 complex
Functions: nucleus; regulation of DNA-templated transcription; cellular response to hormone stimulus; cellular response to retinoic acid
Drugs: Using bioluminescence resonance energy transfer assays it was shown that Bexarotene increases the formation of the NUR4A2-RXRG complex (PMID: 26148973) Using GAL4-chimeric receptor assay in HEK293 cells it was shown that alitretinoin (9-cis-retinoic acid) increases transcription activity of the NUR4A2-RXRG complex (PMID: 16288995).
